MNXR201124: reaction in the MetaNetX namespace

Reaction: prostaglandin F1 + NADP(+) = H(+) + prostaglandin E1 + NADPH
Mass and charge balanced.

The same reaction in each source database:
- Rhea 68612: prostaglandin E1 + NADPH + H(+) = prostaglandin F1 + NADP(+)
